Organism: Pseudomonas aeruginosa PAO1
Location: Cytoplasm
General function: Involved in isoprenoid biosynthetic process
Specific function: Geranyl diphosphate + isopentenyl diphosphate = diphosphate + trans,trans-farnesyl diphosphate

## Reactions
Dimethylallylpyrophosphate + Isopentenyl pyrophosphate => Pyrophosphate + Geranyl-PP
Geranyl-PP + Isopentenyl pyrophosphate => Pyrophosphate + Farnesyl pyrophosphate

## Metabolites
Dimethylallylpyrophosphate; Farnesyl pyrophosphate; Geranyl diphosphate; Geranyl-PP; Isopentenyl pyrophosphate; Pyrophosphate

## Gene Ontology
Process: cellular lipid metabolic process; isoprenoid biosynthetic process; isoprenoid metabolic process; lipid metabolic process; metabolic process; primary metabolic process

Protein: Geranyltranstransferase (ispA, PA4043); also called Farnesyl-diphosphate synthase, FPP synthase